Causal activity model. Organism: Homo sapiens.

1. ubiquitin ligase complex scaffold activity, enabled by CUL5 [direct assay: PMID 33268465]
   occurs in: cytoplasm [PMID 33999101]
   part of: proteasome-mediated ubiquitin-dependent protein catabolic process (part of positive regulation of cell migration) [PMID 33268465]
   directly positively regulates (+) step 2 (RAB40B ubiquitin-like ligase-substrate adaptor activity)
2. ubiquitin-like ligase-substrate adaptor activity, enabled by RAB40B [mutant phenotype: PMID 33999101]
   input: LIMA1 [PMID 33999101]
   occurs in: lamellipodium [PMID 33999101]
   part of: proteasome-mediated ubiquitin-dependent protein catabolic process (part of negative regulation of actin filament bundle assembly (part of positive regulation of cell migration)) [PMID 33999101]
   provides input for step 3 (RNF7 ubiquitin protein ligase activity)
3. ubiquitin protein ligase activity, enabled by RNF7 [direct assay: PMID 16874460]
   input: LIMA1 [PMID 33999101]
   occurs in: cytoplasm [PMID 16874460]
   part of: proteasome-mediated ubiquitin-dependent protein catabolic process (part of positive regulation of cell migration) [PMID 33999101]
   directly negatively regulates (-) step 4 (LIMA1 microtubule stabilizing activity)
4. microtubule stabilizing activity, enabled by LIMA1 [direct assay: PMID 33999101]
   occurs in: lamellipodium [PMID 33999101]
   part of: positive regulation of actin filament bundle assembly (part of regulation of lamellipodium organization (part of negative regulation of cell migration)) [PMID 33999101]

Gene products: CUL5, LIMA1, RAB40B, RNF7

Model: The ECS(RAB40B) complex mediates ubiquitination and degradation of LIMA1 during cell migration (Human)